Orlistat
Testudo graeca nabeulensis, Comparative Toxicogenomics Database, MeSH D000077403

Orlistat results in decreased activity of protein:
- PNLIP (PMID 18362845)

Interactions in context:
- Orlistat inhibits the reaction [PNLIP protein results in increased hydrolysis of Olive Oil] (PMID 18362845)
